iECOK1_1307: Transport Inner Membrane
Organism: Escherichia coli IHE3034
9 reactions and 6 genes.

1. Tartrate facilitated transport periplasm (TARTRtpp)
   L-tartrate [periplasm] <=> L-tartrate [cytosol]

2. Salmochelin S4 transport via ABC system periplasm (SALCHS4abcpp)
   ATP [cytosol] + H2O [cytosol] + Salmochelin-S4 [cytosol] => ADP [cytosol] + H+ [cytosol] + Phosphate [cytosol] + Salmochelin-S4 [periplasm]
   Genes: ECOK1_1110

3. Aminoimidazole riboside facilitated transport periplasm (AIRStpp)
   Aminoimidazole-riboside [periplasm] <=> Aminoimidazole-riboside [cytosol]

4. L cystine uptake via ABC system periplasm (CYSIabcpp), EC 3.6.3.21
   ATP [cytosol] + L Cystine [periplasm] + H2O [cytosol] => ADP [cytosol] + L Cystine [cytosol] + H+ [cytosol] + Phosphate [cytosol]

5. Oxaloacetate transport via proton symport 2 H  periplasm (OAAt2_2pp)
   2 H+ [periplasm] + Oxaloacetate [periplasm] => 2 H+ [cytosol] + Oxaloacetate [cytosol]
   Genes: dctA [ECOK1_3968]

6. Enterochelin transport2 via ABC system periplasm (FEENTER2tpp)
   ATP [cytosol] + Enterochelin [cytosol] + H2O [cytosol] => ADP [cytosol] + Enterochelin [periplasm] + H+ [cytosol] + Phosphate [cytosol]
   Genes: ECOK1_1110

7. 4 hydroxyphenylacetate transport in via proton symport periplasm (4HOXPACt2pp)
   4-Hydroxyphenylacetate [periplasm] + H+ [periplasm] => 4-Hydroxyphenylacetate [cytosol] + H+ [cytosol]
   Genes: ECOK1_2482

8. Cellobiose transport via PEPPyr  periplasm (CLBptspp)
   Cellobiose [periplasm] + Phosphoenolpyruvate [cytosol] => Cellobiose 6 phosphate [cytosol] + Pyruvate [cytosol]
   Genes: ECOK1_1683 and ECOK1_1684 and ECOK1_1685

9. Salicin transport via PEPPyr  periplasm (SALCptspp)
   Phosphoenolpyruvate [cytosol] + Salicin [periplasm] => Pyruvate [cytosol] + Salicin 6-phosphate [cytosol]
   Genes: ECOK1_1683 and ECOK1_1684 and ECOK1_1685

Genes: ECOK1_1110, dctA, ECOK1_2482, ECOK1_1683, ECOK1_1684, ECOK1_1685